Overcoming Mycobacterium tuberculosis through small molecule inhibitors to break down cell wall synthesis
Overcoming Mycobacterium tuberculosis through small molecule inhibitors to break down cell wall synthesis. Wenbin Kuang, et al. Acta Pharm Sin B. 2022 Aug;12(8):3201-3214. PMC9366312, F6

Mur pathway.

Text mining of the figure suggests these Homo sapiens genes: PAEP, PREP, PTPN22, CAVIN4, DECR1, ATP8A2, WDTC1, TRIM54
